ADGRE1
Organism: Homo sapiens
Identifier: Q14246
Protein name: Adhesion G protein-coupled receptor E1

Regulation collected from pathway and interaction resources:
1. FOXP3 (Forkhead box protein P3) regulates transcription of ADGRE1 [HTRIdb; PMID 20554955]

Intercellular roles and location: adhesion, cell adhesion, cell surface, extracellular, matrix adhesion, plasma membrane, plasma membrane transmembrane, receptor, transmembrane